Pathway figure: Targeting thromboinflammation in COVID-19 – A narrative review of the potential of C1 inhibitor to prevent disease progression
Paper: Targeting thromboinflammation in COVID-19 – A narrative review of the potential of C1 inhibitor to prevent disease progression. Pascal Urwyler, et al. Mol Immunol. 2022 Aug 22 ;150:99-113. PMC9393183, F3
Possible Homo sapiens genes, matched automatically to the figure's text: MASP1, ACE2, PLG

Caption: Simplified illustration of key players of the CS/CAS/KKS in COVID-19. The KKS is activated in COVID-19, and bradykinin generation may contribute to increased inflammation and vascular leakage, in particular in the lungs. ACE2 inactivates bradykinin metabolites, and hence its reduced activity after SARS-CoV-2 infection may contribute to increased KKS activity. Activation of CAS has been demonstrated in COVID-19 including factor XIIa and XIa leading to thromboinflammation and potentially thrombosis. Lastly, the CS interacts with both, the CS and KKS. MASP-1 of the lectin pathway of complement may mediate cleavage of kininogen, and MASP-2 is a weak activator of prothrombin. Abbreviations: ACE2, angiotensin-converting enzyme 2; CAS, contact activation system; CS, complement system; HMWK, high-molecular weight kininogen; KKS, kallikrein-kinin system; MASP, mannose-binding lectin associated serine protease.
